Caption: Computational analysis of cyclic (diacyloxyiodo)arenes. A) Calculated potential energy profile for forming cyclic (diacyloxyiodo)arenes and analogs. B) DFT calculated LUMO energies (eV) for cyclic (diacyloxyiodo)arenes and analogs. C) Free energy profile of the pathway to generate key intermediate M. D) Computed pathways to generate olefin adducts catalyzed by iodoarene fluoride M
Paper: Structurally Constrained Cyclic (Diacyloxyiodo)Arenes as an Enabling Platform for Hypervalent Iodine(III) Chemistry. Shengyu Zhong, et al. Adv Sci (Weinh). 2025 Sep;12(36). PMC12463073, S4
Pathway figure: Computational analysis of cyclic (diacyloxyiodo)arenes
